ITGA2B (integrin, alpha 2b (platelet glycoprotein IIb of IIb/IIIa complex, antigen CD41))
Signalling relations curated in SPIKE. Organism: Homo sapiens.

- Interacts with: ITGB3 (Y2H) [PMID 14681217, 17145710]; ITGA2B [PMID 11606749]; ITGA2B [PMID 11606749]